HBG2 (hemoglobin, gamma G)
Signalling relations curated in SPIKE. Organism: Homo sapiens.

Interacts with: SMAD5 (Y2H) [PMID 15231748]; HBA2 [PMID 881729]